Relations of Homo sapiens UPF3AP3 in Comparative Toxicogenomics Database, through Pathway Commons

UPF3AP3 is affected by sodium arsenite [PMID 34032870].